Pathway figure: Metabolic pathway for the biosynthesis of steroidal saponins in L
Paper: Integrated MALDI-MSI and UHPLC-OE-MS for Spatial Visualization and Biosynthetic Pathway Elucidation of Bioactive Metabolites in Lilium lancifolium Thunb. Qibo Deng, et al. Molecules. 2026 Jun;31(11). PMC13258513, F8

Caption: A metabolic pathway for the biosynthesis of steroidal saponins in L. lancifolium bulb is proposed based on the integrated analysis of MALDI-MSI and UHPLC-OE-MS. SQE, squalene epoxidase; CAS, cycloartenol synthase; CYP90B, cholesterol C22-monohydroxylase; UGTs, UDP-glu-cosyltransferase; U3GT, 3-O-sterolglycosyltransferase; HMG-CoA, 3-hydroxy-3-methylglutaryl-CoA. The solid black arrows indicate the biosynthetic pathways reported in the literature, while the dashed arrows represent the pathways we propose. (A–C) are the predicted skeletons of proposed intermediates. Substances labeled in blue font are detected in the present study, while those labeled in black font are not detected in this study
